Ciz1 (CDKN1A interacting zinc finger protein 1)
Mus musculus, PhosphoSitePlus regulatory sites

Protein type: Cell cycle regulation
UniProt: Q8VEH2

Modified sites with a known effect (4):
- T144 phosphorylation: LTPPQMVtPNLQQFF | function: molecular association, regulation; activity, inhibited | process: cell cycle regulation | protein binding: CCNA1 (disrupted) | note: phosphorylation of T293 and T192, T144 are required for interaction with the cyclinA-CDK2 complex and directing it to chromatin | PMID 25736292
- T191 phosphorylation: QARTPSStTPNRKDS | function: activity, inhibited | process: cell cycle regulation | note: DNA replication | PMID 15585571
- T192 phosphorylation: ARTPSSTtPNRKDSS | function: molecular association, regulation; activity, inhibited | process: cell cycle regulation | protein binding: CCNA1 (disrupted) | note: phosphorylation of T293 and T192, T144 are required for interaction with the cyclinA-CDK2 complex and directing it to chromatin; DNA replication | PMID 15585571; 25736292
- T293 phosphorylation: TAPKQTQtPDRLPEP | function: molecular association, regulation; activity, inhibited | process: cell cycle regulation | protein binding: CCNA1 (disrupted) | note: phosphorylation of T293 and T192, T144 are required for interaction with the cyclinA-CDK2 complex and directing it to chromatin | PMID 25736292
